MNXR202193: reaction in the MetaNetX namespace

Reaction: 2-oxoglutarate (MNXM1368744) + (3R)-3-{[carboxy(hydroxy)methyl]amino}butanoate (MNXM1378078) + O2 (MNXM735438) = (3R)-3-isocyanylbutanoate (MNXM1378079) + 2 CO2 (MNXM13) + succinate (MNXM25) + 2 H2O (WATER)
Mass and charge balanced.
Compounds:
- 2-oxoglutarate (MNXM1368744; chebi:16810), C5H4O5, charge -2, SMILES O=C([O-])CCC(=O)C(=O)[O-]
- (3R)-3-{[carboxy(hydroxy)methyl]amino}butanoate (MNXM1378078; chebi:193083), C6H10NO5, charge -1, SMILES C[C@H](CC(=O)[O-])[NH2+]C(O)C(=O)[O-]
- O2 (MNXM735438; chebi:15379), O2, charge 0, SMILES O=O
- (3R)-3-isocyanylbutanoate (MNXM1378079; chebi:193085), C5H6NO2, charge -1, SMILES [C-]#[N+][C@H](C)CC(=O)[O-]
- CO2 (MNXM13; chebi:16526), CO2, charge 0, SMILES O=C=O
- succinate (MNXM25; chebi:30031), C4H4O4, charge -2, SMILES O=C([O-])CCC(=O)[O-]
- H2O (WATER; mnx:WATER), H2O, charge 0, SMILES [H]O[H]

The same reaction in each source database:
- MetaCyc RXN-22659: (R)-3-{[carboxy(hydroxy)methyl]amino}butanoate + 2-oxoglutarate + dioxygen + H+ => (3R)-3-isocyanylbutanoate + succinate + 2 CO2 + 2 H2O
- Rhea 74951: (3R)-3-{[carboxy(hydroxy)methyl]amino}butanoate + 2-oxoglutarate + O2 = (3R)-3-isocyanylbutanoate + succinate + 2 CO2 + 2 H2O
